Pathway figure: Targeting the MHC Class II antigen presentation pathway in cancer immunotherapy
Paper: Targeting the MHC Class II antigen presentation pathway in cancer immunotherapy. Jacques Thibodeau, et al. Oncoimmunology. 2012 Sep 1;1(6):908-916. PMC3489746
Automatic matches of the figure's words to Homo sapiens gene names (unchecked): HLA-DRB1, CIITA, HLA-DRA, PRDM1, IFNGR1, NFKB1, IL10RA, IFNG, HLA-DRB5, IL10

Caption: Figure 2. Transcriptional regulation of MHC Class II genes. The binding of interferon γ (IFNγ) to its receptor at the cell surface leads to the transcriptional activation of the Class II transactivator (CIITA). This transcription factor binds to the promoters of the invariant chain and MHC Class II genes. BLIMP-1 can block the transcription at such promoters by directly inhibiting CIITA upregulation. The expression can of the invariant chain can also be modulated by NF-κB in response to various pro-inflammatory signals. On the other hand, the binding of interleukin-10 (IL-10) to its receptor at the cell surface triggers the upregulation of MARCH1.
